# Amfenac
KEGG drug group DG01249

Class
  Anti-inflammatory
  DG01504  Nonsteroidal anti-inflammatory drug (NSAID)
  DG01906  Anti-inflammatory drug, acetic acid derivatives
  DG01898  Anti-inflammatory drug, phenylacetic acid derivative

Members
  D07443  Amfenac (INN)
  D01788  Amfenac sodium (USAN); Amfenac sodium hydrate (JAN)
